# Inclusion body myositis
KEGG disease H01505
Category: Nervous system disease; Musculoskeletal disease

Inclusion body myositis (IBM) is the most frequent acquired myopathy after age 45. It is distinguished from other inflammatory myopathies by its selective pattern of muscle involvement and slowly progressive course, and by the combination of inflammatory and degenerative muscle pathology and multi-protein deposits in muscle tissue. It typically presents with chronic insidious proximal leg and/or distal arm asymmetric muscle weakness leading to recurrent falls and loss of dexterity. Creatine kinase (CK) is elevated in IBM and needle electromyography (EMG) mostly shows a chronic irritative myopathy. Muscle histopathology demonstrates endomysial inflammatory exudates surrounding and invading non-necrotic muscle fibers often times accompanied by rimmed vacuoles and protein deposits. IBM is refractory to all known immunosuppressive therapies. It has been shown in small short-term trials that individualised exercise programs can lead to improvement or maintenance of muscle strength and aerobic capacity.

Classification
* Human diseases in ICD-11 classification > 04 Diseases of the immune system > Nonorgan specific systemic autoimmune disorders > 4A41  Idiopathic inflammatory myopathy

Cross-references
* ICD-11: 4A41.20
* MeSH: D018979

References
* Dimachkie MM and Barohn RJ. Inclusion body myositis. Neurol Clin 32:629-46, vii (2014) doi:10.1016/j.ncl.2014.04.001
* Needham M and Mastaglia FL. Sporadic inclusion body myositis: A review of recent clinical advances and current approaches to diagnosis and treatment. Clin Neurophysiol 127:1764-73 (2016) doi:10.1016/j.clinph.2015.12.011
* Gang Q et al. Genetic advances in sporadic inclusion body myositis. Curr Opin Rheumatol 27:586-94 (2015) doi:10.1097/BOR.0000000000000213
